Organism: Francisella tularensis subsp. novicida (strain ATCC 15482 / CCUG 33449 / U112)

Member: 2-dehydro-3-deoxyphosphooctonate aldolase, gene kdsA (FTN_0611), UniProt A0Q5J1, EC 2.5.1.55
  D-arabinose 5-phosphate + phosphoenolpyruvate + H2O = 3-deoxy-alpha-D-manno-2-octulosonate-8-phosphate + phosphate [RHEA:14053]
  Location: Cytoplasm
  Evidence for the pathway: by sequence model
Member: 3-deoxy-manno-octulosonate cytidylyltransferase, gene kdsB (FTN_0683), UniProt A0Q5R0, EC 2.7.7.38
  3-deoxy-alpha-D-manno-oct-2-ulosonate + CTP = CMP-3-deoxy-beta-D-manno-octulosonate + diphosphate [RHEA:23448]
  Location: Cytoplasm
  Function: Activates KDO (a required 8-carbon sugar) for incorporation into bacterial lipopolysaccharide in Gram-negative bacteria.
  Evidence for the pathway: by sequence model

Pathway: lipopolysaccharide biosynthesis (bacterial outer membrane biogenesis) in Francisella tularensis subsp. novicida (strain ATCC 15482 / CCUG 33449 / U112).
